Diethylnitrosamine (part 11 of 18)
Rattus norvegicus, Comparative Toxicogenomics Database, MeSH D004052

- pyrazolanthrone inhibits the reaction [Diethylnitrosamine results in increased expression of MYC protein] (PMID 19418558)
- Acetylcysteine inhibits the reaction [[indole-3-carbinol co-treated with Diethylnitrosamine] results in increased expression of MYCBPAP mRNA] (PMID 22129741)
- [indole-3-carbinol co-treated with Diethylnitrosamine co-treated with Acetylcysteine] results in decreased expression of MYCBPAP mRNA (PMID 22129741)
- [indole-3-carbinol co-treated with Diethylnitrosamine] results in increased expression of MYCBPAP mRNA (PMID 22129741)
- [indole-3-carbinol co-treated with Diethylnitrosamine] results in increased expression of MYEF2 mRNA (PMID 22129741)
- [Diethylnitrosamine co-treated with beta-Naphthoflavone] results in increased expression of MYH10 mRNA (PMID 18164116)
- [indole-3-carbinol co-treated with Diethylnitrosamine] results in increased expression of MYH2 mRNA (PMID 22129741)
- [Diethylnitrosamine co-treated with caffeic acid phenethyl ester] results in increased expression of MYO9A mRNA (PMID 20360939)
- [Diethylnitrosamine co-treated with Phenobarbital] results in increased expression of MYOF mRNA (PMID 25374375)
- [Diethylnitrosamine co-treated with Phenobarbital] results in increased methylation of MYOF promoter (PMID 25374375)
- [indole-3-carbinol co-treated with Diethylnitrosamine co-treated with Acetylcysteine] results in decreased expression of MYOG mRNA (PMID 22129741)
- [Diethylnitrosamine co-treated with beta-Naphthoflavone] results in decreased expression of NAGLT1 mRNA (PMID 18164116)
- [Diethylnitrosamine co-treated with Clofibric Acid] affects the expression of NAP1L1 mRNA (PMID 17602206)
- [Diethylnitrosamine co-treated with Thioacetamide] results in increased expression of NAP1L1 mRNA (PMID 28943392)
- [Diethylnitrosamine co-treated with Clofibric Acid] affects the expression of NAT8 mRNA (PMID 17602206)
- [indole-3-carbinol co-treated with Diethylnitrosamine] results in increased expression of NAT8 mRNA (PMID 22129741)
- [Diethylnitrosamine co-treated with caffeic acid phenethyl ester] results in decreased expression of NAT8B mRNA (PMID 20360939)
- [Diethylnitrosamine co-treated with beta-Naphthoflavone] results in increased expression of NAT8F1 mRNA (PMID 18164116)
- [Fenofibrate co-treated with Diethylnitrosamine] results in increased expression of NAT8F3 mRNA (PMID 18253720)
- [Fenofibrate co-treated with Diethylnitrosamine] results in increased expression of NBN mRNA (PMID 18253720, 18775883)
- [Diethylnitrosamine co-treated with caffeic acid phenethyl ester] results in decreased expression of NCAM1 mRNA (PMID 20360939)
- [indole-3-carbinol co-treated with Diethylnitrosamine co-treated with Acetylcysteine] results in decreased expression of NCAM2 mRNA (PMID 22129741)
- [Diethylnitrosamine co-treated with Clofibric Acid] affects the expression of NCKAP1 mRNA (PMID 17602206)
- [Diethylnitrosamine co-treated with Clofibric Acid] affects the expression of NDFIP2 mRNA (PMID 17602206)
- [Diethylnitrosamine co-treated with Thioacetamide] results in decreased expression of NDRG2 mRNA (PMID 28943392)
- [Diethylnitrosamine co-treated with caffeic acid phenethyl ester] results in decreased expression of NDUFA10L1 mRNA (PMID 20360939)
- [Diethylnitrosamine co-treated with Clofibric Acid] affects the expression of NDUFC2 mRNA (PMID 17602206)
- [Diethylnitrosamine co-treated with Clofibric Acid] affects the expression of NDUFS3 mRNA (PMID 17602206)
- [Diethylnitrosamine co-treated with Clofibric Acid] affects the expression of NDUFS8 mRNA (PMID 17602206)
- [Diethylnitrosamine co-treated with Clofibric Acid] affects the expression of NDUFV1 mRNA (PMID 17602206)
- [Diethylnitrosamine co-treated with Clofibric Acid] affects the expression of NECTIN3 mRNA (PMID 17602206)
- [indole-3-carbinol co-treated with Diethylnitrosamine co-treated with Acetylcysteine] results in decreased expression of NEK4 mRNA (PMID 22129741)
- [Diethylnitrosamine co-treated with caffeic acid phenethyl ester] results in decreased expression of NEO1 mRNA (PMID 20360939)
- [indole-3-carbinol co-treated with Diethylnitrosamine] results in increased expression of NETO2 mRNA (PMID 22129741)
- [indole-3-carbinol co-treated with Diethylnitrosamine] results in increased expression of NEURL3 mRNA (PMID 22129741)
- Acetylcysteine inhibits the reaction [[indole-3-carbinol co-treated with Diethylnitrosamine] results in increased expression of NFE2L2 mRNA] (PMID 22129741)
- alogliptin inhibits the reaction [[Diethylnitrosamine co-treated with Carbon Tetrachloride] results in decreased expression of NFE2L2 protein] (PMID 33840231)
- alogliptin promotes the reaction [taxifolin inhibits the reaction [[Diethylnitrosamine co-treated with Carbon Tetrachloride] results in decreased expression of NFE2L2 protein]] (PMID 33840231)
- [Carbon Tetrachloride co-treated with Diethylnitrosamine] results in decreased expression of NFE2L2 mRNA (PMID 28935427)
- [Carbon Tetrachloride co-treated with Diethylnitrosamine] results in decreased expression of NFE2L2 protein (PMID 28935427)
- [Diethylnitrosamine co-treated with Carbon Tetrachloride] results in decreased expression of NFE2L2 protein (PMID 33840231)
- [Diethylnitrosamine co-treated with Phenobarbital] results in decreased expression of NFE2L2 mRNA (PMID 28414157)
- [Diethylnitrosamine co-treated with Phenobarbital] results in decreased expression of NFE2L2 protein (PMID 28414157)
- [Diethylnitrosamine co-treated with Phenobarbital] results in increased expression of NFE2L2 protein (PMID 20935162)
- [Diethylnitrosamine co-treated with Thioacetamide] results in increased expression of NFE2L2 mRNA (PMID 23830814)
- [Fenofibrate co-treated with Diethylnitrosamine] results in increased expression of NFE2L2 protein (PMID 18775883)
- Hesperidin inhibits the reaction [[Carbon Tetrachloride co-treated with Diethylnitrosamine] results in decreased expression of NFE2L2 mRNA] (PMID 28935427)
- Hesperidin inhibits the reaction [[Carbon Tetrachloride co-treated with Diethylnitrosamine] results in decreased expression of NFE2L2 protein] (PMID 28935427)
- [indole-3-carbinol co-treated with Diethylnitrosamine] results in increased expression of NFE2L2 mRNA (PMID 22129741)
- [Iron co-treated with Diethylnitrosamine co-treated with Copper] results in increased expression of NFE2L2 mRNA (PMID 20302851)
- myrrh resin analog inhibits the reaction [[Diethylnitrosamine co-treated with Phenobarbital] results in decreased expression of NFE2L2 mRNA] (PMID 28414157)
- myrrh resin analog inhibits the reaction [[Diethylnitrosamine co-treated with Phenobarbital] results in decreased expression of NFE2L2 protein] (PMID 28414157)
- Plant Extracts inhibits the reaction [[Diethylnitrosamine co-treated with Phenobarbital] results in decreased expression of NFE2L2 mRNA] (PMID 28414157)
- Plant Extracts inhibits the reaction [[Diethylnitrosamine co-treated with Phenobarbital] results in decreased expression of NFE2L2 protein] (PMID 28414157)
- taxifolin inhibits the reaction [[Diethylnitrosamine co-treated with Carbon Tetrachloride] results in decreased expression of NFE2L2 protein] (PMID 33840231)
- taxifolin promotes the reaction [alogliptin inhibits the reaction [[Diethylnitrosamine co-treated with Carbon Tetrachloride] results in decreased expression of NFE2L2 protein]] (PMID 33840231)
- [Diethylnitrosamine co-treated with caffeic acid phenethyl ester] results in decreased expression of NFIA mRNA (PMID 20360939)
- [Diethylnitrosamine co-treated with beta-Naphthoflavone] results in decreased expression of NFIL3 mRNA (PMID 18164116)
- [indole-3-carbinol co-treated with Diethylnitrosamine co-treated with Acetylcysteine] results in decreased expression of NFIL3 mRNA (PMID 22129741)
- [Diethylnitrosamine co-treated with 2-aminofluorene] results in increased expression of NFKB1 mRNA (PMID 20492335)
- [Diethylnitrosamine co-treated with Sodium Selenite] results in increased expression of NFKB1 mRNA (PMID 20492335)
- Diethylnitrosamine results in increased activity of [NFKB1 protein binds to RELA protein] (PMID 16061884)
- [ferric nitrilotriacetate co-treated with Diethylnitrosamine] results in increased expression of NFKB1 mRNA (PMID 21907755)
- geraniol inhibits the reaction [[ferric nitrilotriacetate co-treated with Diethylnitrosamine] results in increased expression of NFKB1 mRNA] (PMID 21907755)
- lanreotide inhibits the reaction [Diethylnitrosamine results in increased expression of NFKB1 protein] (PMID 19874807)
- neferine inhibits the reaction [Diethylnitrosamine results in increased expression of NFKB1 mRNA] (PMID 30423403)
- O-(Chloroacetylcarbamoyl)fumagillol inhibits the reaction [Diethylnitrosamine results in increased activity of [NFKB1 protein binds to RELA protein]] (PMID 16061884)
- Roxithromycin inhibits the reaction [Diethylnitrosamine results in increased activity of [NFKB1 protein binds to RELA protein]] (PMID 16061884)
- Acetylcysteine inhibits the reaction [[Diethylnitrosamine co-treated with 2-Acetylaminofluorene] results in increased phosphorylation of NFKBIA protein] (PMID 18404532)
- [Copper co-treated with Diethylnitrosamine co-treated with Iron] results in decreased expression of NFKBIA mRNA (PMID 20302851)
- [Copper co-treated with Diethylnitrosamine] results in decreased expression of NFKBIA mRNA (PMID 20302851)
- [Diethylnitrosamine co-treated with 2-Acetylaminofluorene] results in increased phosphorylation of NFKBIA protein (PMID 18404532)
- [Diethylnitrosamine co-treated with beta-Naphthoflavone] results in increased expression of NFKBIA mRNA (PMID 20045035)
- [Diethylnitrosamine co-treated with kojic acid co-treated with Diethylnitrosamine] results in decreased expression of NFKBIA mRNA (PMID 18544905)
- [Diethylnitrosamine co-treated with kojic acid] results in increased expression of NFKBIA mRNA (PMID 18544905)
- [Iron co-treated with Diethylnitrosamine] results in decreased expression of NFKBIA mRNA (PMID 20302851)
- isoquercitrin inhibits the reaction [[Diethylnitrosamine co-treated with beta-Naphthoflavone] results in increased expression of NFKBIA mRNA] (PMID 20045035)
- Resveratrol inhibits the reaction [Diethylnitrosamine results in increased degradation of NFKBIA protein] (PMID 20405173)
- S-Adenosylmethionine inhibits the reaction [[Diethylnitrosamine co-treated with 2-Acetylaminofluorene] results in increased phosphorylation of NFKBIA protein] (PMID 18404532)
- [Fenofibrate co-treated with Diethylnitrosamine] results in decreased expression of NFKBIB mRNA (PMID 18253720)
- [Diethylnitrosamine co-treated with beta-Naphthoflavone] results in increased expression of NFS1 mRNA (PMID 18164116)
- caffeic acid phenethyl ester inhibits the reaction [Diethylnitrosamine results in increased expression of NFYA mRNA] (PMID 20360939)
- [Diethylnitrosamine co-treated with Clofibric Acid] affects the expression of NHERF1 mRNA (PMID 17602206)
- [Diethylnitrosamine co-treated with beta-Naphthoflavone] results in increased expression of NID2 mRNA (PMID 18164116)
- [2-Acetylaminofluorene co-treated with Diethylnitrosamine] results in increased expression of NINJ1 mRNA (PMID 16158176)
- [Diethylnitrosamine co-treated with 2-Acetylaminofluorene] results in increased expression of NINJ1 mRNA (PMID 14656948)
- [indole-3-carbinol co-treated with Diethylnitrosamine] results in increased expression of NIPAL2 mRNA (PMID 22129741)
- [Diethylnitrosamine co-treated with Clofibric Acid] affects the expression of NIPSNAP3A mRNA (PMID 17602206)
- [indole-3-carbinol co-treated with Diethylnitrosamine] results in increased expression of NKX2-4 mRNA (PMID 22129741)
- [Diethylnitrosamine co-treated with Clofibric Acid] affects the expression of NLE1 mRNA (PMID 17602206)
- [Diethylnitrosamine co-treated with Thioacetamide] results in decreased expression of NLRP12 mRNA (PMID 28943392)
- [Diethylnitrosamine co-treated with Clofibric Acid] affects the expression of NME2 mRNA (PMID 17602206)
- [Diethylnitrosamine co-treated with beta-Naphthoflavone] results in decreased expression of NMNAT3 mRNA (PMID 18164116)
- [indole-3-carbinol co-treated with Diethylnitrosamine] results in increased expression of NMT2 mRNA (PMID 22129741)
- [Diethylnitrosamine co-treated with Thioacetamide] results in decreased expression of NNMT mRNA (PMID 28943392)
- [Fenofibrate co-treated with Diethylnitrosamine] results in decreased expression of NNMT mRNA (PMID 18253720)
- [Diethylnitrosamine co-treated with Clofibric Acid] affects the expression of NOB1 mRNA (PMID 17602206)
- [Diethylnitrosamine co-treated with Clofibric Acid] affects the expression of NOC2L mRNA (PMID 17602206)
- [Diethylnitrosamine co-treated with beta-Naphthoflavone] results in increased expression of NOCT mRNA (PMID 18164116)
- [Diethylnitrosamine co-treated with caffeic acid phenethyl ester] results in decreased expression of NOG mRNA (PMID 20360939)
- [Diethylnitrosamine co-treated with beta-Naphthoflavone] results in increased expression of NOL3 mRNA (PMID 18164116)
- [Diethylnitrosamine co-treated with Clofibric Acid] affects the expression of NOL6 mRNA (PMID 17602206)
- [Diethylnitrosamine co-treated with Clofibric Acid] affects the expression of NOL8 mRNA (PMID 17602206)
- [Diethylnitrosamine co-treated with Clofibric Acid] affects the expression of NOLC1 mRNA (PMID 17602206)
- 5,7-dimethoxyflavone inhibits the reaction [Diethylnitrosamine results in increased expression of NOS2 protein] (PMID 21554863)
- chrysin inhibits the reaction [[Diethylnitrosamine co-treated with ferric nitrilotriacetate] results in increased expression of NOS2 protein] (PMID 23194824)
- [Diethylnitrosamine co-treated with 2-Acetylaminofluorene] results in increased expression of NOS2 protein (PMID 23665045)
- [Diethylnitrosamine co-treated with beta-Naphthoflavone] results in increased expression of NOS2 mRNA (PMID 21295105)
- [Diethylnitrosamine co-treated with ferric nitrilotriacetate] results in increased expression of NOS2 protein (PMID 23194824)
- Diosmin inhibits the reaction [[Diethylnitrosamine co-treated with 2-Acetylaminofluorene] results in increased expression of NOS2 protein] (PMID 23665045)
- Fluorouracil inhibits the reaction [Diethylnitrosamine results in increased expression of NOS2 mRNA] (PMID 31129132)
- [Iron co-treated with Diethylnitrosamine co-treated with Copper] results in decreased expression of NOS2 mRNA (PMID 20302851)
- [Iron co-treated with Diethylnitrosamine] results in decreased expression of NOS2 mRNA (PMID 20302851)
- isoquercitrin inhibits the reaction [[Diethylnitrosamine co-treated with beta-Naphthoflavone] results in increased expression of NOS2 mRNA] (PMID 21295105)
- O-(Chloroacetylcarbamoyl)fumagillol inhibits the reaction [Diethylnitrosamine results in increased activity of NOS2 protein] (PMID 16061884)
- Resveratrol inhibits the reaction [Diethylnitrosamine results in increased expression of NOS2 protein] (PMID 20501860)
- Roxithromycin inhibits the reaction [Diethylnitrosamine results in increased activity of NOS2 protein] (PMID 16061884)
- zolmitriptan inhibits the reaction [Diethylnitrosamine results in increased expression of NOS2 mRNA] (PMID 31129132)
- Dahuang Zhechong pill inhibits the reaction [Diethylnitrosamine results in increased phosphorylation of NOS3 protein] (PMID 36731809)
- Fluorouracil inhibits the reaction [Diethylnitrosamine results in decreased expression of NOS3 mRNA] (PMID 31129132)
- Sorafenib inhibits the reaction [Diethylnitrosamine results in increased phosphorylation of NOS3 protein] (PMID 36731809)
- zolmitriptan inhibits the reaction [Diethylnitrosamine results in decreased expression of NOS3 mRNA] (PMID 31129132)
- [Diethylnitrosamine co-treated with caffeic acid phenethyl ester] results in decreased expression of NOTCH2 mRNA (PMID 20360939)
- [Diethylnitrosamine co-treated with Dietary Fats] results in increased expression of NOX4 mRNA (PMID 30298849)
- [indole-3-carbinol co-treated with Diethylnitrosamine co-treated with Acetylcysteine] results in decreased expression of NPAS2 mRNA (PMID 22129741)
- [Diethylnitrosamine co-treated with beta-Naphthoflavone] results in increased expression of NPDC1 mRNA (PMID 18164116)
- [Diethylnitrosamine co-treated with Thioacetamide] results in increased expression of NPDC1 mRNA (PMID 28943392)
- Acetylcysteine inhibits the reaction [[indole-3-carbinol co-treated with Diethylnitrosamine] results in increased expression of NPFF mRNA] (PMID 22129741)
- [indole-3-carbinol co-treated with Diethylnitrosamine co-treated with Acetylcysteine] results in decreased expression of NPFF mRNA (PMID 22129741)
- [indole-3-carbinol co-treated with Diethylnitrosamine] results in increased expression of NPFF mRNA (PMID 22129741)
- [Diethylnitrosamine co-treated with Clofibric Acid] affects the expression of NPM1 mRNA (PMID 17602206)
- [Diethylnitrosamine co-treated with Thioacetamide] results in increased expression of NPM1 mRNA (PMID 28943392)
- Acetylcysteine inhibits the reaction [[indole-3-carbinol co-treated with Diethylnitrosamine] results in increased expression of NQO1 mRNA] (PMID 22129741)
- [Diethylnitrosamine co-treated with beta-Naphthoflavone] results in increased expression of NQO1 mRNA (PMID 18164116, 20045035, 21295105)
- [Diethylnitrosamine co-treated with oxfendazole co-treated with isoquercitrin] results in increased expression of NQO1 mRNA (PMID 20033131)
- [Diethylnitrosamine co-treated with oxfendazole co-treated with Melatonin] results in increased expression of NQO1 mRNA (PMID 20033131)
- [Diethylnitrosamine co-treated with oxfendazole] results in increased expression of NQO1 mRNA (PMID 20033131)
- [Diethylnitrosamine co-treated with Thioacetamide co-treated with Thioctic Acid] results in increased expression of NQO1 mRNA (PMID 23830814)
- [Diethylnitrosamine co-treated with Thioacetamide] results in increased expression of NQO1 mRNA (PMID 23830814, 28943392)
- [ethofenprox co-treated with Diethylnitrosamine] results in increased expression of NQO1 mRNA (PMID 22467020)
- [indole-3-carbinol co-treated with Diethylnitrosamine] results in increased expression of NQO1 mRNA (PMID 22129741)
- [Omeprazole co-treated with Diethylnitrosamine] results in increased expression of NQO1 mRNA (PMID 22687989)
- [oxfendazole co-treated with Diethylnitrosamine] results in increased expression of NQO1 mRNA (PMID 18754104)
- [Diethylnitrosamine co-treated with Clofibric Acid] affects the expression of NR0B2 mRNA (PMID 17602206)
- [Diethylnitrosamine co-treated with beta-Naphthoflavone] results in increased expression of NR1D1 mRNA (PMID 18164116)
- [Diethylnitrosamine co-treated with beta-Naphthoflavone] results in increased expression of NR1D2 mRNA (PMID 18164116)
- [Diethylnitrosamine co-treated with beta-Naphthoflavone] results in decreased expression of NR1H2 mRNA (PMID 18164116)
- [Diethylnitrosamine co-treated with beta-Naphthoflavone] results in decreased expression of NR1H4 mRNA (PMID 18164116)
- [Diethylnitrosamine co-treated with kojic acid co-treated with Diethylnitrosamine] results in decreased expression of NR1I2 mRNA (PMID 18544905)
- [Diethylnitrosamine co-treated with kojic acid co-treated with Diethylnitrosamine] results in decreased expression of NR1I3 mRNA (PMID 18544905)
- [Diethylnitrosamine co-treated with kojic acid] results in increased expression of NR1I3 mRNA (PMID 18544905)
- [ethofenprox co-treated with Diethylnitrosamine] results in decreased expression of NR1I3 mRNA (PMID 22467020)
- [Diethylnitrosamine co-treated with Dietary Fats co-treated with Canrenoic Acid co-treated with isoquercitrin analog] results in increased expression of NR3C2 mRNA (PMID 30298849)
- bicyclol inhibits the reaction [Diethylnitrosamine results in increased expression of NR5A2 mRNA] (PMID 17106253)
- bicyclol inhibits the reaction [Diethylnitrosamine results in increased expression of NRAS mRNA] (PMID 17106253)
- [Diethylnitrosamine co-treated with Clofibric Acid] affects the expression of NRBF2 mRNA (PMID 17602206)
- [Diethylnitrosamine co-treated with beta-Naphthoflavone] results in increased expression of NRG1 mRNA (PMID 18164116)
- [Diethylnitrosamine co-treated with beta-Naphthoflavone] results in decreased expression of NRTN mRNA (PMID 18164116)
- [Diethylnitrosamine co-treated with caffeic acid phenethyl ester] results in decreased expression of NRTN mRNA (PMID 20360939)
- [Diethylnitrosamine co-treated with beta-Naphthoflavone] results in increased expression of NSFL1C mRNA (PMID 18164116)
- [Diethylnitrosamine co-treated with Clofibric Acid] affects the expression of NSMCE1 mRNA (PMID 17602206)
- [Diethylnitrosamine co-treated with Clofibric Acid] affects the expression of NSUN5 mRNA (PMID 17602206)
- [Diethylnitrosamine co-treated with Clofibric Acid] affects the expression of NT5DC2 mRNA (PMID 17602206)
- [Diethylnitrosamine co-treated with beta-Naphthoflavone] results in decreased expression of NTF3 mRNA (PMID 18164116)
- [Diethylnitrosamine co-treated with Phenobarbital] results in increased expression of NTRK3 mRNA (PMID 25374375)
- [Diethylnitrosamine co-treated with Phenobarbital] results in increased methylation of NTRK3 promoter (PMID 25374375)
- [indole-3-carbinol co-treated with Diethylnitrosamine] results in increased expression of NTSR1 mRNA (PMID 22129741)
- [Diethylnitrosamine co-treated with beta-Naphthoflavone] results in decreased expression of NUAK2 mRNA (PMID 18164116)
- [indole-3-carbinol co-treated with Diethylnitrosamine co-treated with Acetylcysteine] results in decreased expression of NUAK2 mRNA (PMID 22129741)
- [Diethylnitrosamine co-treated with Clofibric Acid] affects the expression of NUDT5 mRNA (PMID 17602206)
- [Diethylnitrosamine co-treated with Clofibric Acid] affects the expression of NUDT7 mRNA (PMID 17602206)
- [Diethylnitrosamine co-treated with Clofibric Acid] affects the expression of NUP210 mRNA (PMID 17602206)
- [Diethylnitrosamine co-treated with Clofibric Acid] affects the expression of NUP58 mRNA (PMID 17602206)
- [Diethylnitrosamine co-treated with caffeic acid phenethyl ester] results in increased expression of NUP88 mRNA (PMID 20360939)
- [Diethylnitrosamine co-treated with Thioacetamide] results in decreased expression of NUPR1 mRNA (PMID 28943392)
- [indole-3-carbinol co-treated with Diethylnitrosamine co-treated with Acetylcysteine] results in decreased expression of NUPR1 mRNA (PMID 22129741)
- [Diethylnitrosamine co-treated with Thioacetamide] results in decreased expression of OAF mRNA (PMID 28943392)
- [Diethylnitrosamine co-treated with beta-Naphthoflavone] results in increased expression of OASL1 mRNA (PMID 18164116)
- [Diethylnitrosamine co-treated with Clofibric Acid] affects the expression of OAT mRNA (PMID 17602206)
- [Diethylnitrosamine co-treated with Thioacetamide] results in decreased expression of OAT mRNA (PMID 28943392)
- [Diethylnitrosamine co-treated with Clofibric Acid] affects the expression of OBP3 mRNA (PMID 17602206)
- [Diethylnitrosamine co-treated with Thioacetamide] results in decreased expression of OBP3 mRNA (PMID 28943392)
- [Diethylnitrosamine co-treated with Clofibric Acid] affects the expression of ODC1 mRNA (PMID 17602206)
- [Diethylnitrosamine co-treated with caffeic acid phenethyl ester] results in decreased expression of ODF1 mRNA (PMID 20360939)
- myrtenal inhibits the reaction [[Phenobarbital co-treated with Diethylnitrosamine] results in decreased activity of OGDH protein] (PMID 22436021)
- [Phenobarbital co-treated with Diethylnitrosamine] results in decreased activity of OGDH protein (PMID 22436021)
- [indole-3-carbinol co-treated with Diethylnitrosamine] results in increased expression of OGDHL mRNA (PMID 22129741)
- [DDT co-treated with Diethylnitrosamine] results in decreased expression of OGG1 mRNA (PMID 15885732)
- [DDT co-treated with Diethylnitrosamine] results in increased expression of OGG1 mRNA (PMID 15885732)
- [Diethylnitrosamine co-treated with alpha-hexachlorocyclohexane] results in increased expression of OGG1 mRNA (PMID 16246485)
- [Mastic Resin co-treated with Diethylnitrosamine] results in decreased expression of OGG1 mRNA (PMID 18977376)
- [Diethylnitrosamine co-treated with Clofibric Acid] affects the expression of OLA1 mRNA (PMID 17602206)
- [Diethylnitrosamine co-treated with beta-Naphthoflavone] results in increased expression of OLFML1 mRNA (PMID 18164116)
- [indole-3-carbinol co-treated with Diethylnitrosamine] results in increased expression of OLFML2A mRNA (PMID 22129741)
- [Diethylnitrosamine co-treated with caffeic acid phenethyl ester] results in increased expression of OLIG1 mRNA (PMID 20360939)
- [indole-3-carbinol co-treated with Diethylnitrosamine co-treated with Acetylcysteine] results in decreased expression of OLR1093 mRNA (PMID 22129741)
- [indole-3-carbinol co-treated with Diethylnitrosamine co-treated with Acetylcysteine] results in decreased expression of OLR1451 mRNA (PMID 22129741)
- [indole-3-carbinol co-treated with Diethylnitrosamine co-treated with Acetylcysteine] results in decreased expression of OLR1481 mRNA (PMID 22129741)
- [Diethylnitrosamine co-treated with beta-Naphthoflavone] results in decreased expression of OLR59 mRNA (PMID 18164116)
- [Diethylnitrosamine co-treated with Clofibric Acid] affects the expression of OLR59 mRNA (PMID 17602206)
- [indole-3-carbinol co-treated with Diethylnitrosamine co-treated with Acetylcysteine] results in decreased expression of OLR59 mRNA (PMID 22129741)
- [indole-3-carbinol co-treated with Diethylnitrosamine co-treated with Acetylcysteine] results in decreased expression of OMG mRNA (PMID 22129741)
- [Diethylnitrosamine co-treated with Thioacetamide] results in decreased expression of ONECUT1 mRNA (PMID 28943392)
- [Diethylnitrosamine co-treated with caffeic acid phenethyl ester] results in decreased expression of OPA1 mRNA (PMID 20360939)
- [Diethylnitrosamine co-treated with Clofibric Acid] affects the expression of OPTN mRNA (PMID 17602206)
- [indole-3-carbinol co-treated with Diethylnitrosamine co-treated with Acetylcysteine] results in decreased expression of OR10AL5B mRNA (PMID 22129741)
- [indole-3-carbinol co-treated with Diethylnitrosamine co-treated with Acetylcysteine] results in decreased expression of OR12K8 mRNA (PMID 22129741)
- [indole-3-carbinol co-treated with Diethylnitrosamine co-treated with Acetylcysteine] results in decreased expression of OR13A27 mRNA (PMID 22129741)
- [indole-3-carbinol co-treated with Diethylnitrosamine] results in increased expression of OR14C40 mRNA (PMID 22129741)
- [Diethylnitrosamine co-treated with Thioacetamide] results in decreased expression of OR1F26 mRNA (PMID 28943392)
- [indole-3-carbinol co-treated with Diethylnitrosamine co-treated with Acetylcysteine] results in decreased expression of OR1F30 mRNA (PMID 22129741)
- [indole-3-carbinol co-treated with Diethylnitrosamine co-treated with Acetylcysteine] results in decreased expression of OR2AK6 mRNA (PMID 22129741)
- [indole-3-carbinol co-treated with Diethylnitrosamine co-treated with Acetylcysteine] results in decreased expression of OR2N1E mRNA (PMID 22129741)
- [indole-3-carbinol co-treated with Diethylnitrosamine co-treated with Acetylcysteine] results in decreased expression of OR2T48E mRNA (PMID 22129741)
- [indole-3-carbinol co-treated with Diethylnitrosamine co-treated with Acetylcysteine] results in decreased expression of OR4A2 mRNA (PMID 22129741)
- [indole-3-carbinol co-treated with Diethylnitrosamine co-treated with Acetylcysteine] results in decreased expression of OR4A77D mRNA (PMID 22129741)
- [indole-3-carbinol co-treated with Diethylnitrosamine co-treated with Acetylcysteine] results in decreased expression of OR4C105B mRNA (PMID 22129741)
- [indole-3-carbinol co-treated with Diethylnitrosamine co-treated with Acetylcysteine] results in decreased expression of OR4F4B mRNA (PMID 22129741)
- [Diethylnitrosamine co-treated with Thioacetamide] results in decreased expression of OR4F7C mRNA (PMID 28943392)
- [indole-3-carbinol co-treated with Diethylnitrosamine co-treated with Acetylcysteine] results in decreased expression of OR4P20B mRNA (PMID 22129741)
- [indole-3-carbinol co-treated with Diethylnitrosamine co-treated with Acetylcysteine] results in decreased expression of OR4S2 mRNA (PMID 22129741)
- [indole-3-carbinol co-treated with Diethylnitrosamine co-treated with Acetylcysteine] results in decreased expression of OR51AF1 mRNA (PMID 22129741)
- [indole-3-carbinol co-treated with Diethylnitrosamine co-treated with Acetylcysteine] results in decreased expression of OR51I2 mRNA (PMID 22129741)
- [indole-3-carbinol co-treated with Diethylnitrosamine] results in increased expression of OR52E15 mRNA (PMID 22129741)
- [indole-3-carbinol co-treated with Diethylnitrosamine co-treated with Acetylcysteine] results in decreased expression of OR5AK4 mRNA (PMID 22129741)
- [indole-3-carbinol co-treated with Diethylnitrosamine co-treated with Acetylcysteine] results in decreased expression of OR5AS1 mRNA (PMID 22129741)
- [indole-3-carbinol co-treated with Diethylnitrosamine co-treated with Acetylcysteine] results in decreased expression of OR5D41 mRNA (PMID 22129741)
